hanpo-GEM: Arginine and proline metabolism
Organism: Ogataea polymorpha
32 reactions and 24 genes.

- H+ + S-adenosyl-L-methionine -> CO2 + S-adenosylmethioninamine in the cytoplasm. adenosylmethionine decarboxylase (EC 4.1.1.50), encoded by Hanpo2_17098. PMID 3087344. KEGG R00178.
- putrescine + S-adenosylmethioninamine -> 5'-S-methyl-5'-thioadenosine + H+ + spermidine in the cytoplasm. spermidine synthase (EC 2.5.1.16), encoded by Hanpo2_102122 or Hanpo2_9342. KEGG R01920.
- S-adenosylmethioninamine + spermidine -> 5'-S-methyl-5'-thioadenosine + H+ + spermine in the cytoplasm. spermine synthase (EC 2.5.1.22), encoded by Hanpo2_102122 or Hanpo2_9342. KEGG R02869.
- H2O + oxygen + spermine -> 3-aminopropanal + hydrogen peroxide + spermidine in the cytoplasm. poylamine oxidase (EC 1.5.3.17), encoded by Hanpo2_15049. PMID 12670477.
- acetaldehyde + H2O + NAD -> acetate + 2 H+ + NADH in the mitochondrion. aldehyde dehydrogenase (acetylaldehyde, NAD) (EC 1.2.1.5), encoded by Hanpo2_16764 or Hanpo2_50694 or Hanpo2_92047 or Hanpo2_92307 or Hanpo2_94101. PMID 15256563. KEGG R00710.
- acetaldehyde + H2O + NADP(+) -> acetate + 2 H+ + NADPH in the mitochondrion. aldehyde dehydrogenase (acetylaldehyde, NADP) (EC 1.2.1.5), encoded by Hanpo2_16609 or Hanpo2_16656 or Hanpo2_16764 or Hanpo2_50694 or Hanpo2_92047 or Hanpo2_92307 or Hanpo2_94101. PMID 15256563. KEGG R00711.
- H2O + indol-3-ylacetaldehyde + NAD -> 2 H+ + indole-3-acetate + NADH in the mitochondrion. aldehyde dehydrogenase (indole-3-acetaldehyde, NAD) (EC 1.2.1.5), encoded by Hanpo2_16764 or Hanpo2_50694 or Hanpo2_92047 or Hanpo2_92307 or Hanpo2_94101. KEGG R02678.
- H2O + indol-3-ylacetaldehyde + NADP(+) -> 2 H+ + indole-3-acetate + NADPH in the mitochondrion. aldehyde dehydrogenase (indole-3-acetaldehyde, NADP) (EC 1.2.1.5), encoded by Hanpo2_16609 or Hanpo2_16656 or Hanpo2_16764 or Hanpo2_50694 or Hanpo2_92047 or Hanpo2_92307 or Hanpo2_94101. PMID 9675847.
- 4-aminobutanal + H2O + NAD -> gamma-aminobutyrate + 2 H+ + NADH in the mitochondrion. Aminobutyraldehyde dehydrogenase (EC 1.2.1.5), encoded by Hanpo2_16764 or Hanpo2_50694 or Hanpo2_92047 or Hanpo2_92307 or Hanpo2_94101. KEGG R02549.
- H2O + L-arginine -> ornithine + urea in the cytoplasm. arginase (EC 3.5.3.1), encoded by Hanpo2_16799.
- H+ + ornithine -> CO2 + putrescine in the cytoplasm. ornithine decarboxylase (EC 4.1.1.17), encoded by Hanpo2_15772.
- 2-oxoglutarate + ornithine -> L-glutamate + L-glutamic 5-semialdehyde in the cytoplasm. ornithine transaminase (EC 2.6.1.13), encoded by Hanpo2_100225 or Hanpo2_14125 or Hanpo2_17039.
- 2-oxoglutarate + L-aspartate <-> L-glutamate + oxaloacetate in the cytoplasm. aspartate transaminase (EC 2.6.1.1), encoded by Hanpo2_15884 or Hanpo2_96725. PMID 1859361. KEGG R00355.
- ATP + L-glutamate -> ADP + L-gamma-glutamyl phosphate in the cytoplasm. glutamate 5-kinase (EC 2.7.2.11), encoded by Hanpo2_44689. KEGG R00239.
- H+ + L-gamma-glutamyl phosphate + NADPH -> L-glutamic 5-semialdehyde + NADP(+) + phosphate in the cytoplasm. glutamate-5-semialdehyde dehydrogenase (EC 1.2.1.41), encoded by Hanpo2_16996. KEGG R03313.
- acetaldehyde + H2O + NADP(+) -> acetate + 2 H+ + NADPH in the cytoplasm. aldehyde dehydrogenase (acetaldehyde, NADP) (EC 1.2.1.4), encoded by Hanpo2_16609 or Hanpo2_16764 or Hanpo2_50694 or Hanpo2_92047 or Hanpo2_92307 or Hanpo2_94101. PMID 15256563. KEGG R00711.
- H2O + indol-3-ylacetaldehyde + NADP(+) -> 2 H+ + indole-3-acetate + NADPH in the cytoplasm. aldehyde dehydrogenase (indole-3-acetaldehyde, NADP) (EC 1.2.1.4), encoded by Hanpo2_16609 or Hanpo2_16764 or Hanpo2_50694 or Hanpo2_92047 or Hanpo2_92307 or Hanpo2_94101.
- cytosine + H+ + H2O -> ammonium + uracil in the cytoplasm. cytosine deaminase (EC 3.5.4.1), encoded by Hanpo2_9954. Rhea 20605; KEGG R00974; MetaNetX MNXR96927.
- 1-pyrroline-3-hydroxy-5-carboxylic acid + 2 H2O + NAD <-> erythro-4-hydroxy-L-glutamic acid + H+ + NADH in the mitochondrion. L-1-pyrroline-3-hydroxy-5-carboxylate dehydrogenase (EC 1.2.1.88), encoded by Hanpo2_101511. KEGG R04444.
- H2O + L-4-hydroxyglutamic semialdehyde + NAD <-> erythro-4-hydroxy-L-glutamic acid + 2 H+ + NADH in the mitochondrion. L-4-hydroxyglutamate semialdehyde dehydrogenase (EC 1.2.1.88), encoded by Hanpo2_101511. KEGG R05051.
- 2-oxoglutarate + erythro-4-hydroxy-L-glutamic acid -> 4-hydroxy-2-oxoglutarate + L-glutamate in the mitochondrion. L-erythro-4-hydroxyglutamate:2-oxoglutarate aminotransferase (EC 2.6.1.1), encoded by Hanpo2_15884 or Hanpo2_96725.
- 1-pyrroline-5-carboxylate + 2 H2O + NAD <-> H+ + L-glutamate + NADH in the mitochondrion. 1-pyrroline-5-carboxylate dehydrogenase (EC 1.2.1.88), encoded by Hanpo2_101511. PMID 387737.
- L-glutamate + oxaloacetate -> 2-oxoglutarate + L-aspartate in the mitochondrion. aspartate transaminase (EC 2.6.1.1), encoded by Hanpo2_15884 or Hanpo2_96725. PMID 1482685. KEGG R00355.
- 2-oxoglutarate + erythro-4-hydroxy-L-glutamic acid -> 4-hydroxy-2-oxoglutarate + L-glutamate in the cytoplasm. L-erythro-4-hydroxyglutamate:2-oxoglutarate aminotransferase (EC 2.6.1.1), encoded by Hanpo2_15884 or Hanpo2_96725.
- 1-pyrroline-3-hydroxy-5-carboxylic acid + 2 H+ + NADPH -> L-proline + NADP(+) in the cytoplasm. L-hydroxyproline reductase (NADP) (EC 1.5.1.2), encoded by Hanpo2_15878. KEGG R03293.
- H2O + N(1)-acetylspermine + oxygen -> 3-aminopropanal + hydrogen peroxide + N(1)-acetylspermidine in the cytoplasm. poylamine oxidase (EC 1.5.3.17), encoded by Hanpo2_15049. PMID 12670477.
- H2O + N(1)-acetylspermidine + oxygen -> 3-aminopropanal + hydrogen peroxide + N-acetylputrescine in the cytoplasm. polyamine oxidase (EC 1.5.3.17), encoded by Hanpo2_15049. PMID 12670477.
- FAD + L-proline -> 1-pyrroline-5-carboxylate + FADH2 in the mitochondrion. proline oxidase (NAD) (EC 1.5.5.2), encoded by Hanpo2_16911.
- 1-pyrroline-5-carboxylate + 2 H+ + NADPH -> L-proline + NADP(+) in the cytoplasm. pyrroline-5-carboxylate reductase (EC 1.5.1.2), encoded by Hanpo2_15878.
- 2-oxoglutarate + L-aspartate <-> L-glutamate + oxaloacetate in the peroxisome. aspartate transaminase (EC 2.6.1.1), encoded by Hanpo2_15884 or Hanpo2_96725. PMID 9288922. KEGG R00355.
- 3-(4-hydroxyphenyl)pyruvate + L-glutamate -> 2-oxoglutarate + L-tyrosine in the peroxisome. tyrosine transaminase (EC 2.6.1.1), encoded by Hanpo2_15884 or Hanpo2_96725. KEGG R00734.
- 2-oxoglutarate + erythro-4-hydroxy-L-glutamic acid -> 4-hydroxy-2-oxoglutarate + L-glutamate in the peroxisome. L-erythro-4-hydroxyglutamate:2-oxoglutarate aminotransferase (EC 2.6.1.1), encoded by Hanpo2_15884 or Hanpo2_96725.

Genes: Hanpo2_101511, Hanpo2_17098, Hanpo2_16609, Hanpo2_16764, Hanpo2_50694, Hanpo2_92047, Hanpo2_92307, Hanpo2_94101, Hanpo2_16656, Hanpo2_16799, Hanpo2_15884, Hanpo2_96725, Hanpo2_9954, Hanpo2_44689, Hanpo2_16996, Hanpo2_15878, Hanpo2_15772, Hanpo2_100225, Hanpo2_14125, Hanpo2_17039, Hanpo2_15049, Hanpo2_16911, Hanpo2_102122, Hanpo2_9342